Pathway figure: Fibroblast growth factor receptor fusions in cancer: opportunities and challenges
Paper: Fibroblast growth factor receptor fusions in cancer: opportunities and challenges. Lingfeng Chen, et al. J Exp Clin Cancer Res. 2021;40:345. PMC8564965, F2
Candidate Homo sapiens genes, from OCR of the figure and alias matching: STAT3, FRS2, GAB1
Candidate Mus musculus genes, from OCR of the figure and alias matching: Stat3, Frs2, Gab1, ras

Caption: FGFR signaling in cancers. FGF, HSPG, and FGFR form 2:2:2 ternary complex, followed by receptor dimerization and kinase transphosphorylation. FGFR downstream adaptor protein FRS2 interacts with SHP2 and GRB2 complex, leading to subsequent activation of PI3K-AKT and RAS-MEK-ERK signaling pathways. Another FGFR substrate, PLC-g, binds to phosphotyrosine and hydrolyzes PIP2 to generate IP3 and DAG, which in turn activate PKC and MAPK pathway, resulting in cell migration, proliferation, and differentiation. Depending on the cellular context, FGFRs have the capability to activate the JAK-STAT3 signalling pathway. Aberrant FGFR signaling may be induced by (i) increased expression of FGFs (ligand-dependent), or (ii) FGFR alteration, including mutation, amplification or translocation (ligand-independent)
